Automatic matches of the figure's words to Drosophila melanogaster gene names (unchecked): dsh, Off, Apc

Caption: The Wnt signalling pathway. (A) In the absence of Wnt signalling, Dishevelled is inactive (Dshi) and Drosophila Zeste-white 3 or its mammalian homologue glycogen synthase kinase 3 (Zw3/GSK3) is active. β-Catenin (black dumbbell), via association with the APC-Zw3/GSK3 complex, undergoes phosphorylation and. degradation by the ubiquitin-proteasome pathway. Meanwhile, T cell factor (Tcf) is bound to its DNA binding site in the nucleus where it represses expression of genes such as Siamois in Xenopus. (B) In the presence of a Wnt signal, Dishevelled is activated (Dsha) leading to inactivation of Zw3/GSK3 by an unknown mechanism. β-Catenin fails to be phosphorylated and is no longer targeted into the ubiquitin-proteosome pathway, instead it accumulates in the cytoplasm and enters the nucleus by an unknown pathway where it interacts with Tcf to alleviate repression of the downstream genes and provide a transcriptional activation domain (from Willert and Nusse with permission).
Paper: STEM CELL IN GASTROINTESTINAL STRUCTURE AND NEOPLASTIC DEVELOPMENT. M Brittan, et al. Gut. 2004 Jun;53(6):899-910. PMC1774081, F5
Pathway figure: Wnt signalling pathway
